MNXR157016: 7 Phenylheptanoic acid exchange

Reaction: 7 Phenylheptanoic acid (MNXM1093967) [side 1] = 7 Phenylheptanoic acid (MNXM1093967) [side 2]
Mass and charge balanced. Transport between compartments.
Compounds:
- 7 Phenylheptanoic acid (MNXM1093967; biggM:phehpa)

The same reaction in each source database:
- BiGG EX_phehpa_e (7 Phenylheptanoic acid exchange): 7 Phenylheptanoic acid [model boundary] = 7 Phenylheptanoic acid [extracellular]
- BiGG PHEHPAtexi (7 Phenylheptanoic acid transport via diffusion extracellular to periplasm): 7 Phenylheptanoic acid [periplasm] = 7 Phenylheptanoic acid [extracellular]
